Pathway figure: Fractionated Seminal Plasma of Boar Ejaculates Analyzed by LC–MS/MS: Its Effects on Post-Thaw Semen Quality
Paper: Fractionated Seminal Plasma of Boar Ejaculates Analyzed by LC–MS/MS: Its Effects on Post-Thaw Semen Quality. Leyland Fraser, et al. Genes (Basel). 2021 Oct;12(10):1574. PMC8536186, F6
Candidate Homo sapiens genes, from OCR of the figure and alias matching: AIR, GNAL, ATM, RPA2, ALB, ST13, MEF2C, CRK, MAPKAPK2, NUP107, AAAS, NUP214, SEC13, DMWD, PGD, CSTA, APP, CD74, DNM2, SEC23A

Caption: Integration networks of proteins associated with of fractionated seminal plasma (SP1 and SP2). (A) Regulation of HSF1-mediated heat shock response for SP1. (B) Major histocompatibility (MHC) class II antigen presentation for SP2. Blue nodes indicate the selected protein, while green nodes represent proteins from the neighboring pathway. Red and brown nodes represent interacting proteins of the enriched pathways of existing research. Network interactions were generated from the FunRich software tool v.3.1.4 (2 December 2020; http://www.funrich.org).
